D-glycero-D-altro-octulose 8-phosphate (cpd31747) in ModelSEED biochemistry

formula C8H15O11P, charge -2, mass 318.174; SMILES O=C(CO)[C@@H](O)[C@H](O)[C@H](O)[C@H](O)[C@H](O)COP(=O)([O-])[O-]; InChIKey HBVGYHUWOQIXHJ-UIAUGNHASA-L

Synonyms: octulose 8-phosphate

MetaCyc CPD-17014

Formed in:
- ribose-5-phosphate + CPD-15709 <=> Glyceraldehyde3-phosphate + D-glycero-D-altro-octulose 8-phosphate (rxn41311, EC 2.2.1.-)
- ribose-5-phosphate + Sedoheptulose7-phosphate <=> D-Erythrose4-phosphate + D-glycero-D-altro-octulose 8-phosphate (rxn44642)
Consumed in:
- D-glycero-D-altro-octulose 8-phosphate <=> aldehydo-octose 8-phosphate (rxn47213)